Ancitabine
Rattus norvegicus, Comparative Toxicogenomics Database, MeSH D003504

Ancitabine results in increased expression of protein:
- Cyss (PMID 7686006)
